A compound

Properties:
Formula: C7H10O4
Exact mass: 158.0579
Mol weight: 158.15

Reactions:
(1S,3R,4S)-3,4-Dihydroxycyclohexane-1-carboxylate + NAD+ <=> this compound + NADH + H+ (R05315, EC 1.1.1.166)

The compound described above: (1S,4S)-4-Hydroxy-3-oxocyclohexane-1-carboxylate
KEGG compound C04670

Cross-references:
PubChem: 7251
ChEBI: 15567
NIKKAJI: J2.752.836H
